Left side:
- prostaglandin E1 [prostaglandin E1(1−)] (inside): CHEBI:57397; formula C20H33O5, charge -1; SMILES CCCCC[C@H](O)/C=C/[C@H]1[C@H](O)CC(=O)[C@@H]1CCCCCCC(=O)[O-]
- ATP [ATP(4−)]: CHEBI:30616; formula C10H12N5O13P3, charge -4; SMILES Nc1ncnc2c1ncn2[C@@H]1O[C@H](COP(=O)([O-])OP(=O)([O-])OP(=O)([O-])[O-])[C@@H](O)[C@H]1O
- H2O [water]: CHEBI:15377; formula H2O, charge 0; SMILES O
Right side:
- prostaglandin E1 [prostaglandin E1(1−)] (outside): CHEBI:57397; formula C20H33O5, charge -1; SMILES CCCCC[C@H](O)/C=C/[C@H]1[C@H](O)CC(=O)[C@@H]1CCCCCCC(=O)[O-]
- ADP [ADP(3−)]: CHEBI:456216; formula C10H12N5O10P2, charge -3; SMILES Nc1ncnc2c1ncn2[C@@H]1O[C@H](COP(=O)([O-])OP(=O)([O-])[O-])[C@@H](O)[C@H]1O
- phosphate [hydrogenphosphate]: CHEBI:43474; formula HO4P, charge -2; SMILES O=P([O-])([O-])O
- H(+) [hydron]: CHEBI:15378; formula H, charge 1; SMILES [H+]
Reaction SMILES (left to right): CCCCC[C@H](O)/C=C/[C@H]1[C@H](O)CC(=O)[C@@H]1CCCCCCC(=O)[O-].NC1=NC=NC2=C1N=CN2[C@@H]1O[C@H](COP(=O)([O-])OP(=O)([O-])OP(=O)([O-])[O-])[C@@H](O)[C@H]1O.[H]O[H]>>CCCCC[C@H](O)/C=C/[C@H]1[C@H](O)CC(=O)[C@@H]1CCCCCCC(=O)[O-].NC1=NC=NC2=C1N=CN2[C@@H]1O[C@H](COP(=O)([O-])OP(=O)([O-])[O-])[C@@H](O)[C@H]1O.O=P([O-])([O-])O.[H+]
Status: approved, transport across a membrane, chemically balanced.

Enzymes curated in Swiss-Prot (4 proteins, 4 organisms):
- Homo sapiens (Human): ABCC4, ATP-binding cassette sub-family C member 4 (O15439; physiological direction left-to-right; experimental; PMID:12835412, PMID:15364914)
- Bos taurus (Bovine): ABCC4, ATP-binding cassette sub-family C member 4 (A0AAA9T569; by similarity)
- Mus musculus (Mouse): Abcc4, ATP-binding cassette sub-family C member 4 (E9Q236; physiological direction left-to-right; by similarity)
- Rattus norvegicus (Rat): Abcc4, ATP-binding cassette subfamily C member 4 (F1M3J4; physiological direction left-to-right; by similarity)

Literature: PMID:15364914

These participants make up RHEA:66392: prostaglandin E1(in) + ATP + H2O = prostaglandin E1(out) + ADP + phosphate + H(+)
